Compound: Benzene
KEGG compound C01407

## Properties
- Formula: C6H6
- Exact mass: 78.0470
- Mol weight: 78.11

## Reactions
- Benzene + Oxygen + NADH + H+ <=> cis-1,2-Dihydrobenzene-1,2-diol + NAD+ (R03543, EC 1.14.12.3)
- 5,6-Dichloro-1,3-cyclohexadiene <=> Benzene + 2 Cl- (R05536)
- Benzene + Oxygen + NADH + H+ <=> Phenol + NAD+ + H2O (R10042, EC 1.14.13.244)

## Pathways
- Chlorocyclohexane and chlorobenzene degradation (map00361)
- Benzoate degradation (map00362)
- Metabolic pathways (map01100)
- Microbial metabolism in diverse environments (map01120)
- Degradation of aromatic compounds (map01220)
- Chemical carcinogenesis - reactive oxygen species (map05208)

## Modules
- Benzene/toluene degradation, benzene => catechol / toluene => 3-methylcatechol (M00547)
- Benzene degradation, benzene => catechol (M00548)

## Networks
- CYP-mediated ROS formation (cancer) (nt06251)

## Cross-references
- CAS: 71-43-2
- PubChem: 4596
- ChEBI: 16716
- PDB-CCD: BNZ[PDBj]
- J-GLOBAL: J2.375B
